EC 5.3.4.1: protein disulfide-isomerase (BRENDA) (part 19 of 20)
Reaction: catalyses the rearrangement of -S-S- bonds in proteins

Names used (continued):
- PDI-P5; Sus scrofa [Akama 2010]
- PDI-related protein; Mus musculus [van Lith 2005]
- PDI1; Saccharomyces cerevisiae, Botrytis cinerea, Phytophthora parasitica, Rattus norvegicus [Wilkinson 2004, Marschall 2017, Meng 2015, Wang 2015]
- PDI11; Arabidopsis thaliana [Fan 2018]
- PDI2; Schizosaccharomyces pombe, Arabidopsis thaliana, Chlamydomonas reinhardtii [Lee 2010b, Cho 2011, Filonova 2013]
- PDI7 (isoform); Arabidopsis thaliana [Yuen 2017]
- PDI8; Arabidopsis thaliana [Yuen 2016]
- PDIA1; Homo sapiens [Maattanen 2006, Bastos-Aristizabal 2014, Soares Moretti 2017, Schulz 2016]
- PDIA2; Homo sapiens [Maattanen 2006]
- PDIA3; Sus scrofa, Homo sapiens, Salmo salar [Akama 2010, Ayala Yanez 2010, Huang 2009]
- PDIA4; Homo sapiens [Maattanen 2006]
- PDIA6; Caenorhabditis elegans [Eletto 2014]
- PDIL-1; Glycine max [Kamauchi 2008]
- PDIL-2; Glycine max [Kamauchi 2008]
- PDIL1-1; Oryza sativa [Onda 2011]
- PDIL1;1 (isoform); Oryza sativa Japonica Group [Onda 2014]
- PDIL1Aalpha (isoform); Triticum aestivum [Kimura 2015]
- PDIL1B (isoform); Triticum aestivum [Kimura 2015]
- PDIL2 (isoform); Triticum aestivum [Kimura 2015]
- PDIL2-3; Oryza sativa [Onda 2011]
- PDIL3A (isoform); Triticum aestivum [Kimura 2015]
- PDIL4D (isoform); Triticum aestivum [Kimura 2015]
- PDIL5A (isoform); Triticum aestivum [Kimura 2015]
- PDILT; Mus musculus [van Lith 2005]
- PDIp; Ovis aries, Homo sapiens, Mus musculus [Ruoppolo 2003, Gruber 2006, Fu 2010, Okada 2010, Fu 2009b, Fu 2011, Laurindo 2012]
- PDIr; Homo sapiens [Okada 2010]
- protein disulfide isomerase; Homo sapiens, Saccharomyces cerevisiae, Bos taurus, Escherichia coli, Rattus norvegicus, Drosophila melanogaster, Trypanosoma brucei, Mus musculus, Plasmodium falciparum, Komagataella pastoris, Chlamydomonas reinhardtii, Streptomyces sp., Cricetulus griseus, Caenorhabditis elegans, Neospora caninum, Conus marmoreus, Glycine max, Amblyomma variegatum, Plasmodium berghei, Plasmodium vivax, Plasmodium knowlesi, Plasmodium yoelii, Humicola insolens, Schizosaccharomyces pombe, Arabidopsis thaliana, Penaeus vannamei, Plasmodium chabaudi, Entamoeba histolytica, Oryza sativa, Oryctolagus cuniculus, Leishmania major, Angiostrongylus cantonensis, Mesocricetus auratus, Triticum aestivum, Schistosoma japonicum, Oryza sativa Japonica Group, Botrytis cinerea, Populus trichocarpa x Populus deltoides, Naumovozyma dairenensis, Conus caracteristicus, Conus coronatus, Conus ebraeus, Conus lividus, Conus miles, Conus quercinus, Conus striatus, Conus tessulatus, Conus textile, Conus varius, Conus vexillum, Conus planorbis, Proteus mirabilis [Kimura 2004, Bellisola 2004, Wilkinson 2004, Liu 2004, Tian 2006, Barnewitz 2004, Tian 2004, Xiao 2004, Rubotham 2005, Zhao 2005, van Lith 2005, Tsai 2005, Levitan 2005, Solovyov 2004, Pandhare 2004, Ado 2006, Mouray 2007, Conant 2007, Winter 2007, Ellerman 2006, Hiroi 2006, Zhang 2006, Mueller 2008, Wang 2007, Wadahama 2007]
- protein disulfide isomerase; further papers [Knizetova 2006, Mahajan 2006, Nohara 2007, Kim 2006, Schultz-Norton 2006, Shimada 2007, Alergand 2006, Kozlov 2006, Gruber 2006, Tian 2009, Fernandes 2009, Hayes 2010, van Nispen Tot Pannerden 2009, Tamang 2009, Pal 2010, Okada 2009, Vargas-Albores 2009, Denisov 2009, Iwasaki 2009, Novo 2009, Serve 2010, Walker 2010b, Lee 2010b, Abromaitis 2009, Park 2009]
- protein disulfide isomerase; further papers [Kozlov 2009, Lahav 2009, Nakasako 2010, Popescu 2010, Haefliger 2011, Ramos 2011, Dickerhof 2011, Wang 2010, Kozlov 2010, Lappi 2011, Onda 2011, Yang 2011, Hahm 2013, Laurindo 2012, Pescatore 2012, Sobierajska 2014, Jurk 2011, Ben Khalaf 2012, Liu 2012, Wang 2012, Xu 2013, Winter 2011, Bastos-Aristizabal 2014, Soares Moretti 2017, Okada 2016]
- protein disulfide isomerase; further papers [Popielarski 2018, Remelli 2017, Freedman 2017, Kimura 2015, Cao 2014, Inagaki 2015, Onda 2014, Okumura 2015, Perri 2015, Ali Khan 2014, Watanabe 2014, Marschall 2017, Caba 2018, Lin 2015, Cao 2017, Yuen 2017, Selles 2017, Yang 2014, Biran 2014, Kaplan 2015, Neves 2017, Wang 2017, Roemer 2016, Yagi-Utsumi 2015, Leader 2015]
- protein disulfide isomerase; further papers [Furlong 2019]
- protein disulfide isomerase 1; Phytophthora parasitica, Rattus norvegicus [Meng 2015, Wang 2015]
- protein disulfide isomerase 2; Chlamydomonas reinhardtii [Filonova 2013]
- protein disulfide isomerase 3; Giardia intestinalis [Knodler 1999]
- protein disulfide isomerase A1; Rattus norvegicus, Homo sapiens [Tamang 2009, Schulz 2016]
- protein disulfide isomerase A3; Rattus norvegicus, Mus musculus [Tamang 2009]
- protein disulfide isomerase A5; Homo sapiens [Gulerez 2012]
- protein disulfide isomerase A6; Caenorhabditis elegans [Eletto 2014]
- protein disulfide isomerase associated 3; Salmo salar [Huang 2009]
- protein disulfide isomerase-1; Haemaphysalis longicornis [Liao 2007]
- protein disulfide isomerase-11; Arabidopsis thaliana [Fan 2018]
- protein disulfide isomerase-2; Haemaphysalis longicornis, Arabidopsis thaliana [Liao 2007, Cho 2011]
- protein disulfide isomerase-3; Haemaphysalis longicornis [Liao 2007]
- protein disulfide isomerase-8; Arabidopsis thaliana [Yuen 2016]
- protein disulfide isomerase-like protein of the testis; Mus musculus [van Lith 2005]
- protein disulfide isomerase-P5; Sus scrofa [Akama 2010]
- protein disulfide isomerase-related chaperone Wind; Drosophila melanogaster [Barnewitz 2004]
- protein disulfide oxidoreductase; Pyrococcus furiosus, Saccharolobus solfataricus [Pedone 2004, Pedone 2006]
- protein disulfide reductase/isomerase; Arabidopsis thaliana [Tominaga 2018]
- protein disulfide-isomerase A4; Rattus norvegicus [Kozlov 2009]
- Protein disulphide isomerase; Homo sapiens, Bos taurus [Walker 2010a, Lee 2010a, Jessop 2009, Fernandes 2011]

References:
[Knodler 1999] Knodler, L.A.; Noiva, R.; Mehta, K.; McCaffery, J.M.; Aley, S.B.; Svard, S.G.; Nystul, T.G.; Reiner, D.S.; Silberman, J.D.; Gillin, F.D. Novel protein-disulfide isomerases from the early-diverging protist Giardia lamblia (1999), J. Biol. Chem., 274, 29805-29811.
[Ruoppolo 2003] Ruoppolo, M.; Orru, S.; Talamo, F.; Ljung, J.; Pirneskoski, A.; Kivirikko, K.I.; Marino, G.; Koivunen, P. Mutations in domain a' of protein disulfide isomerase affect the folding pathway of bovine pancreatic ribonuclease A (2003), Protein Sci., 12, 939-952.
[Kimura 2004] Kimura, T.; Hosoda, Y.; Kitamura, Y.; Nakamura, H.; Horibe, T.; Kikuchi, M. Functional differences between human and yeast protein disulfide isomerase family proteins (2004), Biochem. Biophys. Res. Commun., 320, 359-365.
[Bellisola 2004] Bellisola, G.; Fracasso, G.; Ippoliti, R.; Menestrina, G.; Rosen, A.; Solda, S.; Udali, S.; Tomazzolli, R.; Tridente, G.; Colombatti, M. Reductive activation of ricin and ricin A-chain immunotoxins by protein disulfide isomerase and thioredoxin reductase (2004), Biochem. Pharmacol., 67, 1721-1731.
[Wilkinson 2004] Wilkinson, B.; Gilbert, H.F. Protein disulfide isomerase (2004), Biochim. Biophys. Acta, 1699, 35-44.
[Liu 2004] Liu, X.W.; Sok, D.E. Inactivation of protein disulfide isomerase by alkylators including alpha,beta-unsaturated aldehydes at low physiological pHs (2004), Biol. Chem., 385, 633-637.
[Tian 2006] Tian, G.; Xiang, S.; Noiva, R.; Lennarz, W.J.; Schindelin, H. The crystal structure of yeast protein disulfide isomerase suggests cooperativity between its active sites (2006), Cell, 124, 61-73.
[Pedone 2004] Pedone, E.; Ren, B.; Ladenstein, R.; Rossi, M.; Bartolucci, S. Functional properties of the protein disulfide oxidoreductase from the archaeon Pyrococcus furiosus: a member of a novel protein family related to protein disulfide-isomerase (2004), Eur. J. Biochem., 271, 3437-3448.
[Barnewitz 2004] Barnewitz, K.; Guo, C.; Sevvana, M.; Ma, Q.; Sheldrick, G.M.; S๖ling, H.D.; Ferrari, D.M. Mapping of a substrate binding site in the protein disulfide isomerase-related chaperone Wind based on protein function and crystal structure (2004), J. Biol. Chem., 279, 39829-39837.
[Tian 2004] Tian, R.; Li, S.J.; Wang, D.L.; Zhao, Z.; Liu, Y.; He, R.Q. The acidic C-terminal domain stabilizes the chaperone function of protein disulfide isomerase (2004), J. Biol. Chem., 279, 48830-48835.
[Xiao 2004] Xiao, R.; Wilkinson, B.; Solovyov, A.; Winther, J.R.; Holmgren, A.; Lundstrom-Ljung, J.; Gilbert, H.F. The contributions of protein disulfide isomerase and its homologues to oxidative protein folding in the yeast endoplasmic reticulum (2004), J. Biol. Chem., 279, 49780-49786.
[Rubotham 2005] Rubotham, J.; Woods, K.; Garcia-Salcedo, J.A.; Pays, E.; Nolan, D.P. Characterization of two protein disulfide isomerases from the endocytic pathway of bloodstream forms of Trypanosoma brucei (2005), J. Biol. Chem., 280, 10410-10418.
[Zhao 2005] Zhao, T.J.; Ou, W.B.; Xie, Q.; Liu, Y.; Yan, Y.B.; Zhou, H.M. Catalysis of creatine kinase refolding by protein disulfide isomerase involves disulfide cross-link and dimer to tetramer switch (2005), J. Biol. Chem., 280, 13470-13476.
[van Lith 2005] van Lith, M.; Hartigan, N.; Hatch, J.; Benham, A.M. PDILT, a divergent testis-specific protein disulfide isomerase with a non-classical SXXC motif that engages in disulfide-dependent interactions in the endoplasmic reticulum (2005), J. Biol. Chem., 280, 1376-1383.
[Tsai 2005] Tsai, C.W.; Duggan, P.F.; Shimp, R.L., Jr.; Miller, L.H.; Narum, D.L. Overproduction of Pichia pastoris or Plasmodium falciparum protein disulfide isomerase affects expression, folding and O-linked glycosylation of a malaria vaccine candidate expressed in P. pastoris (2005), J. Biotechnol., 121, 458-470.
[Levitan 2005] Levitan, A.; Trebitsh, T.; Kiss, V.; Pereg, Y.; Dangoor, I.; Danon, A. Dual targeting of the protein disulfide isomerase RB60 to the chloroplast and the endoplasmic reticulum (2005), Proc. Natl. Acad. Sci. USA, 102, 6225-6230.
[Solovyov 2004] Solovyov, A.; Gilbert, H.F. Zinc-dependent dimerization of the folding catalyst, protein disulfide isomerase (2004), Protein Sci., 13, 1902-1907.
[Pandhare 2004] Pandhare, J.; Deshpande, V. Both chaperone and isomerase functions of protein disulfide isomerase are essential for acceleration of the oxidative refolding and reactivation of dimeric alkaline protease inhibitor (2004), Protein Sci., 13, 2493-2501.
[Maattanen 2006] Maattanen, P.; Kozlov, G.; Gehring, K.; Thomas, D.Y. ERp57 and PDI: multifunctional protein disulfide isomerases with similar domain architectures but differing substrate-partner associations (2006), Biochem. Cell Biol., 84, 881-889.
[Ado 2006] Ado, K.; Takeda, N.; Kikuchi, M.; Taniguchi, Y. The pressure effect on the structure and functions of protein disulfide isomerase (2006), Biochim. Biophys. Acta, 1764, 586-592.
[Mouray 2007] Mouray, E.; Moutiez, M.; Girault, S.; Sergheraert, C.; Florent, I.; Grellier, P. Biochemical properties and cellular localization of Plasmodium falciparum protein disulfide isomerase (2007), Biochimie, 89, 337-346.
[Conant 2007] Conant, C.G.; Stephens, R.S. Chlamydia attachment to mammalian cells requires protein disulfide isomerase (2007), Cell. Microbiol., 9, 222-232.
[Winter 2007] Winter, A.D.; McCormack, G.; Page, A.P. Protein disulfide isomerase activity is essential for viability and extracellular matrix formation in the nematode Caenorhabditis elegans (2007), Dev. Biol., 308, 449-461.
[Ellerman 2006] Ellerman, D.A.; Myles, D.G.; Primakoff, P. A role for sperm surface protein disulfide isomerase activity in gamete fusion: evidence for the participation of ERp57 (2006), Dev. Cell, 10, 831-837.
[Hiroi 2006] Hiroi, T.; Okada, K.; Imaoka, S.; Osada, M.; Funae, Y. Bisphenol A binds to protein disulfide isomerase and inhibits its enzymatic and hormone-binding activities (2006), Endocrinology, 147, 2773-2780.
[Zhang 2006] Zhang, L.M.; St Croix, C.; Cao, R.; Wasserloos, K.; Watkins, S.C.; Stevens, T.; Li, S.; Tyurin, V.; Kagan, V.E.; Pitt, B.R. Cell-surface protein disulfide isomerase is required for transnitrosation of metallothionein by S-nitroso-albumin in intact rat pulmonary vascular endothelial cells (2006), Exp. Biol. Med., 231, 1507-1515.
[Mueller 2008] Mueller, J.; Naguleswaran, A.; Mueller, N.; Hemphill, A. Neospora caninum: Functional inhibition of protein disulfide isomerase by the broad-spectrum anti-parasitic drug nitazoxanide and other thiazolides (2008), Exp. Parasitol., 118, 80-88.
[Pedone 2006] Pedone, E.; Limauro, D.; D'Alterio, R.; Rossi, M.; Bartolucci, S. Characterization of a multifunctional protein disulfide oxidoreductase from Sulfolobus solfataricus (2006), FEBS J., 273, 5407-5420.
[Wang 2007] Wang, Z.Q.; Han, Y.H.; Shao, X.X.; Chi, C.W.; Guo, Z.Y. Molecular cloning, expression and characterization of protein disulfide isomerase from Conus marmoreus (2007), FEBS J., 274, 4778-4787.
[Wadahama 2007] Wadahama, H.; Kamauchi, S.; Ishimoto, M.; Kawada, T.; Urade, R. Protein disulfide isomerase family proteins involved in soybean protein biogenesis (2007), FEBS J., 274, 687-703.
[Knizetova 2006] Knizetova, P.; Vancova, I.; Kocakova, P.; Slovak, M.; Proost, P.; Kopacek, J. New member of the protein disulfide isomerase (PDI) family identified in Amblyomma variegatum tick (2006), Insect Biochem. Mol. Biol., 36, 943-953.
[Liao 2007] Liao, M.; Hatta, T.; Umemiya, R.; Huang, P.; Jia, H.; Gong, H.; Zhou, J.; Nishikawa, Y.; Xuan, X.; Fujisaki, K. Identification of three protein disulfide isomerase members from Haemaphysalis longicornis tick (2007), Insect Biochem. Mol. Biol., 37, 641-654.
[Mahajan 2006] Mahajan, B.; Noiva, R.; Yadava, A.; Zheng, H.; Majam, V.; Mohan, K.V.; Moch, J.K.; Haynes, J.D.; Nakhasi, H.; Kumar, S. Protein disulfide isomerase assisted protein folding in malaria parasites (2006), Int. J. Parasitol., 36, 1037-1048.
[Nohara 2007] Nohara, D.; Hizikata, H.; Asami, O. Enhancement of the activity of renatured lysozyme by protein disulfide isomerase (2007), J. Biosci. Bioeng., 104, 235-237.
[Kim 2006] Kim, S.J.; Choi, Y.S.; Kim, H.G.; Park, E.H.; Lim, C.J. Cloning, characterization and regulation of a protein disulfide isomerase from the fission yeast Schizosaccharomyces pombe (2006), Mol. Biol. Rep., 33, 187-196.
[Schultz-Norton 2006] Schultz-Norton, J.R.; McDonald, W.H.; Yates, J.R.; Nardulli, A.M. Protein disulfide isomerase serves as a molecular chaperone to maintain estrogen receptor alpha structure and function (2006), Mol. Endocrinol., 20, 1982-1995.
[Shimada 2007] Shimada, H.; Mochizuki, M.; Ogura, K.; Froehlich, J.E.; Osteryoung, K.W.; Shirano, Y.; Shibata, D.; Masuda, S.; Mori, K.; Takamiya, K. Arabidopsis cotyledon-specific chloroplast biogenesis factor CYO1 is a protein disulfide isomerase (2007), Plant Cell, 19, 3157-3169.
[Alergand 2006] Alergand, T.; Peled-Zehavi, H.; Katz, Y.; Danon, A. The chloroplast protein disulfide isomerase RB60 reacts with a regulatory disulfide of the RNA-binding protein RB47 (2006), Plant Cell Physiol., 47, 540-548.
[Kozlov 2006] Kozlov, G.; Maattanen, P.; Schrag, J.D.; Pollock, S.; Cygler, M.; Nagar, B.; Thomas, D.Y.; Gehring, K. Crystal structure of the bb domains of the protein disulfide isomerase ERp57 (2006), Structure, 14, 1331-1339.
[Gruber 2006] Gruber, C.W.; Cemazar, M.; Heras, B.; Martin, J.L.; Craik, D.J. Protein disulfide isomerase: the structure of oxidative folding (2006), Trends Biochem. Sci., 31, 455-464.
[Kamauchi 2008] Kamauchi, S.; Wadahama, H.; Iwasaki, K.; Nakamoto, Y.; Nishizawa, K.; Ishimoto, M.; Kawada, T.; Urade, R. Molecular cloning and characterization of two soybean protein disulfide isomerases as molecular chaperones for seed storage proteins (2008), FEBS J., 275, 2644-2658.
[Tian 2009] Tian, F.; Zhou, X.; Wikstroem, J.; Karlsson, H.; Sjoeland, H.; Gan, L.M.; Boren, J.; Akyuerek, L.M. Protein disulfide isomerase increases in myocardial endothelial cells in mice exposed to chronic hypoxia: a stimulatory role in angiogenesis (2009), Am. J. Physiol. Heart Circ. Physiol., 297, H1078-H1086.
[Fernandes 2009] Fernandes, D.C.; Manoel, A.H.; Wosniak, J.; Laurindo, F.R. Protein disulfide isomerase overexpression in vascular smooth muscle cells induces spontaneous preemptive NADPH oxidase activation and Nox1 mRNA expression: effects of nitrosothiol exposure (2009), Arch. Biochem. Biophys., 484, 197-204.
[Fu 2010] Fu, X.M.; Zhu, B.T. Human pancreas-specific protein disulfide isomerase (PDIp) can function as a chaperone independently of its enzymatic activity by forming stable complexes with denatured substrate proteins (2010), Biochem. J., 429, 157-169.
[Akama 2010] Akama, K.; Horikoshi, T.; Sugiyama, A.; Nakahata, S.; Akitsu, A.; Niwa, N.; Intoh, A.; Kakui, Y.; Sugaya, M.; Takei, K.; Imaizumi, N.; Sato, T.; Matsumoto, R.; Iwahashi, H.; Kashiwabara, S.; Baba, T.; Nakamura, M.; Toda, T. Protein disulfide isomerase-P5, down-regulated in the final stage of boar epididymal sperm maturation, catalyzes disulfide formation to inhibit protein function in oxidative refolding of reduced denatured lysozyme (2010), Biochim. Biophys. Acta, 1804, 1272-1284.
[Hayes 2010] Hayes, N.V.; Smales, C.M.; Klappa, P. Protein disulfide isomerase does not control recombinant IgG4 productivity in mammalian cell lines (2010), Biotechnol. Bioeng., 105, 770-779.
[van Nispen Tot Pannerden 2009] van Nispen Tot Pannerden, H.E.; van Dijk, S.M.; Du, V.; Heijnen, H.F. Platelet protein disulfide isomerase is localized in the dense tubular system and does not become surface expressed after activation (2009), Blood, 114, 4738-4740.
[Walker 2010a] Walker, A.K.; Farg, M.A.; Bye, C.R.; McLean, C.A.; Horne, M.K.; Atkin, J.D. Protein disulphide isomerase protects against protein aggregation and is S-nitrosylated in amyotrophic lateral sclerosis (2010), Brain, 133, 105-116.
[Ayala Yanez 2010] Ayala Yanez, R.; Conn, P.M. Protein disulfide isomerase chaperone ERP-57 decreases plasma membrane expression of the human GnRH receptor (2010), Cell Biochem. Funct., 28, 66-73.
[Tamang 2009] Tamang, D.L.; Alves, B.N.; Elliott, V.; Redelman, D.; Wadhwa, R.; Fraser, S.A.; Hudig, D. Regulation of perforin lysis: implications for protein disulfide isomerase proteins (2009), Cell. Immunol., 255, 82-92.
[Pal 2010] Pal, R.; Gonzalez, V.; Narayan, M. Reshuffling activity of protein disulfide isomerase reduces refolding yield in the structure-forming step of the oxidative protein folding reaction (2010), Chem. Lett., 39, 263-265.
[Okada 2009] Okada, K.; Hashimoto, S.; Funae, Y.; Imaoka, S. Hydroxylated polychlorinated biphenyls (PCBs) interact with protein disulfide isomerase and inhibit its activity (2009), Chem. Res. Toxicol., 22, 899-904.
[Huang 2009] Huang, T.S.; Olsvik, P.A.; Kr?vel, A.; Tung, H.S.; Torstensen, B.E. Stress-induced expression of protein disulfide isomerase associated 3 (PDIA3) in Atlantic salmon (Salmo salar L.) (2009), Comp. Biochem. Physiol. B, 154, 435-442.
[Vargas-Albores 2009] Vargas-Albores, F.; Martinez-Martinez, A.; Aguilar-Campos, J.; Jimenez-Vega, F. The expression of protein disulfide isomerase from Litopenaeus vannamei hemocytes is regulated by bacterial inoculation (2009), Comp. Biochem. Physiol. D, 4, 141-146.
[Lee 2010a] Lee, S.O.; Cho, K.; Cho, S.; Kim, I.; Oh, C.; Ahn, K. Protein disulphide isomerase is required for signal peptide peptidase-mediated protein degradation (2010), EMBO J., 29, 363-375.
[Denisov 2009] Denisov, A.Y.; Maeaettaenen, P.; Dabrowski, C.; Kozlov, G.; Thomas, D.Y.; Gehring, K. Solution structure of the bb domains of human protein disulfide isomerase (2009), FEBS J., 276, 1440-1449.
[Iwasaki 2009] Iwasaki, K.; Kamauchi, S.; Wadahama, H.; Ishimoto, M.; Kawada, T.; Urade, R. Molecular cloning and characterization of soybean protein disulfide isomerase family proteins with nonclassic active center motifs (2009), FEBS J., 276, 4130-4141.
[Novo 2009] Novo, C.; Martins, T.M.; Prata, S.; Lopes, A.; Armada, A. Gene sequencing, modelling and immunolocalization of the protein disulfide isomerase from Plasmodium chabaudi (2009), Int. J. Biol. Macromol., 45, 399-406.
[Jessop 2009] Jessop, C.E.; Watkins, R.H.; Simmons, J.J.; Tasab, M.; Bulleid, N.J. Protein disulphide isomerase family members show distinct substrate specificity: P5 is targeted to BiP client proteins (2009), J. Cell Sci., 122, 4287-4295.
[Okada 2010] Okada, K.; Hashimoto, S.; Imaoka, S. Biological functions of protein disulfide isomerase as a target of phenolic endocrine-disrupting chemicals (2010), J. Health Sci., 56, 1-13.
[Serve 2010] Serve, O.; Kamiya, Y.; Maeno, A.; Nakano, M.; Murakami, C.; Sasakawa, H.; Yamaguchi, Y.; Harada, T.; Kurimoto, E.; Yagi-Utsumi, M.; Iguchi, T.; Inaba, K.; Kikuchi, J.; Asami, O.; Kajino, T.; Oka, T.; Nakasako, M.; Kato, K. Redox-dependent domain rearrangement of protein disulfide isomerase coupled with exposure of its substrate-binding hydrophobic surface (2010), J. Mol. Biol., 396, 361-374.
[Fu 2009b] Fu, X.M.; Dai, X.; Ding, J.; Zhu, B.T. Pancreas-specific protein disulfide isomerase has a cell type-specific expression in various mouse tissues and is absent in human pancreatic adenocarcinoma cells: implications for its functions (2009), J. Mol. Histol., 40, 189-199.
[Walker 2010b] Walker, A. Protein disulfide isomerase and the endoplasmic reticulum in amyotrophic lateral sclerosis (2010), J. Neurosci., 30, 3865-3867.
[Lee 2010b] Lee, E.H.; Hyun, D.H.; Park, E.H.; Lim, C.J. A second protein disulfide isomerase plays a protective role against nitrosative and nutritional stresses in Schizosaccharomyces pombe (2010), Mol. Biol. Rep., 37, 3663-3671.
[Abromaitis 2009] Abromaitis, S.; Stephens, R.S. Attachment and entry of Chlamydia have distinct requirements for host protein disulfide isomerase (2009), PLoS Pathog., 5, e1000357.
[Park 2009] Park, S.W.; Zhen, G.; Verhaeghe, C.; Nakagami, Y.; Nguyenvu, L.T.; Barczak, A.J.; Killeen, N.; Erle, D.J. The protein disulfide isomerase AGR2 is essential for production of intestinal mucus (2009), Proc. Natl. Acad. Sci. USA, 106, 6950-6955.
[Kozlov 2009] Kozlov, G.; Maeaettaenen, P.; Schrag, J.D.; Hura, G.L.; Gabrielli, L.; Cygler, M.; Thomas, D.Y.; Gehring, K. Structure of the noncatalytic domains and global fold of the protein disulfide isomerase ERp72 (2009), Structure, 17, 651-659.
[Lahav 2009] Lahav, J.; Karniel, E.; Bagoly, Z.; Sheptovitsky, V.; Dardik, R.; Inbal, A. Coagulation factor XIII serves as protein disulfide isomerase (2009), Thromb. Haemost., 101, 840-844.
[Fernandes 2011] Fernandes, M.M.; Gomes, A.C.; Vasconcelos, A.; Munteanu, F.D.; Tzanov, T.; Goncalves, M.S.; End, N.; Schoening, K.U.; Guebitz, G.M.; Cavaco-Paulo, A. Protein disulphide isomerase-assisted functionalization of keratin-based matrices (2011), Appl. Microbiol. Biotechnol., 90, 1311-1321.
[Nakasako 2010] Nakasako, M.; Maeno, A.; Kurimoto, E.; Harada, T.; Yamaguchi, Y.; Oka, T.; Takayama, Y.; Iwata, A.; Kato, K. Redox-dependent domain rearrangement of protein disulfide isomerase from a thermophilic fungus (2010), Biochemistry, 49, 6953-6962.
[Popescu 2010] Popescu, N.I.; Lupu, C.; Lupu, F. Extracellular protein disulfide isomerase regulates coagulation on endothelial cells through modulation of phosphatidylserine exposure (2010), Blood, 116, 993-1001.
[Haefliger 2011] Haefliger, S.; Klebig, C.; Schaubitzer, K.; Schardt, J.; Timchenko, N.; Mueller, B.U.; Pabst, T. Protein disulfide isomerase blocks CEBPA translation and is up-regulated during the unfolded protein response in AML (2011), Blood, 117, 5931-5940.
[Ramos 2011] Ramos, M.A.; Mares, R.E.; Magana, P.D.; Rivas, I.D.; Melendez-Lopez, S.G. Entamoeba histolytica: biochemical characterization of a protein disulfide isomerase (2011), Exp. Parasitol., 128, 76-81.
[Dickerhof 2011] Dickerhof, N.; Kleffmann, T.; Jack, R.; McCormick, S. Bacitracin inhibits the reductive activity of protein disulfide isomerase by disulfide bond formation with free cysteines in the substrate-binding domain (2011), FEBS J., 278, 2034-2043.
[Wang 2010] Wang, C.; Chen, S.; Wang, X.; Wang, L.; Wallis, A.K.; Freedman, R.B.; Wang, C.C. Plasticity of human protein disulfide isomerase: evidence for mobility around the X-linker region and its functional significance (2010), J. Biol. Chem., 285, 26788-26797.
[Kozlov 2010] Kozlov, G.; Azeroual, S.; Rosenauer, A.; Maeaettaenen, P.; Denisov, A.Y.; Thomas, D.Y.; Gehring, K. Structure of the catalytic a0a fragment of the protein disulfide isomerase ERp72 (2010), J. Mol. Biol., 401, 618-625.
[Lappi 2011] Lappi, A.K.; Ruddock, L.W. Reexamination of the role of interplay between glutathione and protein disulfide isomerase (2011), J. Mol. Biol., 409, 238-249.
[Onda 2011] Onda, Y.; Nagamine, A.; Sakurai, M.; Kumamaru, T.; Ogawa, M.; Kawagoe, Y. Distinct roles of protein disulfide isomerase and P5 sulfhydryl oxidoreductases in multiple pathways for oxidation of structurally diverse storage proteins in rice (2011), Plant Cell, 23, 210-223.
[Yang 2011] Yang, J.; Yang, C.; Qiao, C. Overexpression of protein disulfide isomerase DsbA enhanced detoxification of organophosphates and enhanced detectability in the environment following degradation of pesticide residues (2011), World J. Microbiol. Biotechnol., 27, 785-790.
[Gulerez 2012] Gulerez, I.E.; Kozlov, G.; Rosenauer, A.; Gehring, K. Structure of the third catalytic domain of the protein disulfide isomerase ERp46 (2012), Acta Crystallogr. Sect. F, 68, 378-381.
[Fu 2011] Fu, X.; Wang, P.; Zhu, B. Characterization of the estradiol-binding site structure of human pancreas-specific protein disulfide isomerase: Indispensable role of the hydrogen bond between His278 and the estradiol 3-hydroxyl group (2011), Biochemistry, 50, 106-115.
[Hahm 2013] Hahm, E.; Li, J.; Kim, K.; Huh, S.; Rogelj, S.; Cho, J. Extracellular protein disulfide isomerase regulates ligand-binding activity of alphaMbeta2 integrin and neutrophil recruitment during vascular inflammation (2013), Blood, 121; 3789-800, S1-15.
[Laurindo 2012] Laurindo, F.R.; Pescatore, L.A.; Fernandes, D.d.e..C. Protein disulfide isomerase in redox cell signaling and homeostasis (2012), Free Radic. Biol. Med., 52, 1954-1969.
[Pescatore 2012] Pescatore, L.A.; Bonatto, D.; Forti, F.L.; Sadok, A.; Kovacic, H.; Laurindo, F.R. Protein disulfide isomerase is required for platelet-derived growth factor-induced vascular smooth muscle cell migration, Nox1 NADPH oxidase expression, and RhoGTPase activation (2012), J. Biol. Chem., 287, 29290-29300.
[Sobierajska 2014] Sobierajska, K.; Skurzynski, S.; Stasiak, M.; Kryczka, J.; Cierniewski, C.S.; Swiatkowska, M. Protein disulfide isomerase directly interacts with beta-actin Cys374 and regulates cytoskeleton reorganization (2014), J. Biol. Chem., 289, 5758-5773.
[Jurk 2011] Jurk, K.; Lahav, J.; VAN Aken, H.; Brodde, M.F.; Nofer, J.R.; Kehrel, B.E. Extracellular protein disulfide isomerase regulates feedback activation of platelet thrombin generation via modulation of coagulation factor binding (2011), J. Thromb. Haemost., 9, 2278-2290.
[Eletto 2014] Eletto, D.; Eletto, D.; Dersh, D.; Gidalevitz, T.; Argon, Y. Protein disulfide isomerase A6 controls the decay of IRE1alpha signaling via disulfide-dependent association (2014), Mol. Cell, 53, 562-576.
[Cho 2011] Cho, E.J.; Yuen, C.Y.; Kang, B.H.; Ondzighi, C.A.; Staehelin, L.A.; Christopher, D.A. Protein disulfide isomerase-2 of Arabidopsis mediates protein folding and localizes to both the secretory pathway and nucleus, where it interacts with maternal effect embryo arrest factor (2011), Mol. Cells, 32, 459-475.
[Filonova 2013] Filonova, A.; Haemsch, P.; Gebauer, C.; Weisheit, W.; Wagner, V. Protein disulfide isomerase 2 of Chlamydomonas reinhardtii is involved in circadian rhythm regulation (2013), Mol. Plant, 6, 1503-1517.
[Ben Khalaf 2012] Ben Khalaf, N.; De Muylder, G.; Louzir, H.; McKerrow, J.; Chenik, M. Leishmania major protein disulfide isomerase as a drug target: enzymatic and functional characterization (2012), Parasitol. Res., 110, 1911-1917.
[Liu 2012] Liu, Q.; Yang, X.; Zhang, M.; Wang, L.; Liu, J.; Chen, J.; He, A.; Li, Z.; Wu, Z.; Zhan, X. Molecular characterization and immunolocalization of a protein disulfide isomerase from Angiostrongylus cantonensis (2012), Parasitol. Res., 110, 2501-2507.
[Wang 2012] Wang, S.B.; Shi, Q.; Xu, Y.; Xie, W.L.; Zhang, J.; Tian, C.; Guo, Y.; Wang, K.; Zhang, B.Y.; Chen, C.; Gao, C.; Dong, X.P. Protein disulfide isomerase regulates endoplasmic reticulum stress and the apoptotic process during prion infection and PrP mutant-induced cytotoxicity (2012), PLoS ONE, 7, e38221.
[Xu 2013] Xu, L.R.; Liu, X.L.; Chen, J.; Liang, Y. Protein disulfide isomerase interacts with tau protein and inhibits its fibrillization (2013), PLoS ONE, 8, e76657.
[Winter 2011] Winter, J.; Gleiter, S.; Klappa, P.; Lilie, H. Protein disulfide isomerase isomerizes non-native disulfide bonds in human proinsulin independent of its peptide-binding activity (2011), Protein Sci., 20, 588-596.
[Bastos-Aristizabal 2014] Bastos-Aristizabal, S.; Kozlov, G.; Gehring, K. Structural insight into the dimerization of human protein disulfide isomerase (2014), Protein Sci., 23, 618-626.
[Soares Moretti 2017] Soares Moretti, A.I.; Martins Laurindo, F.R. Protein disulfide isomerases Redox connections in and out of the endoplasmic reticulum (2017), Arch. Biochem. Biophys., 617, 106-119 .
[Okada 2016] Okada, K.; Fukui, M.; Zhu, B.T. Protein disulfide isomerase mediates glutathione depletion-induced cytotoxicity (2016), Biochem. Biophys. Res. Commun., 477, 495-502 .
[Fan 2018] Fan, F.; Zhang, Y.; Wang, S.; Han, Y.; Wang, L.; Lu, D. Characterization of the oxidative protein folding activity of a unique plant oxidoreductase, Arabidopsis protein disulfide isomerase-11 (2018), Biochem. Biophys. Res. Commun., 495, 1041-1047 .
[Popielarski 2018] Popielarski, M.; Ponamarczuk, H.; Stasiak, M.; Michalec, L.; Bednarek, R.; Studzian, M.; Pulaski, L.; Swiatkowska, M. The role of protein disulfide isomerase and thiol bonds modifications in activation of integrin subunit alpha11 (2018), Biochem. Biophys. Res. Commun., 495, 1635-1641 .
[Remelli 2017] Remelli, W.; Santabarbara, S.; Carbonera, D.; Bonomi, F.; Ceriotti, A.; Casazza, A.P. Iron binding properties of recombinant class a protein disulfide isomerase from Arabidopsis thaliana (2017), Biochemistry, 56, 2116-2125 .
[Freedman 2017] Freedman, R.B.; Desmond, J.L.; Byrne, L.J.; Heal, J.W.; Howard, M.J.; Sanghera, N.; Walker, K.L.; Wallis, A.K.; Wells, S.A.; Williamson, R.A.; Roemer, R.A. Something in the way she moves The functional significance of flexibility in the multiple roles of protein disulfide isomerase (PDI) (2017), Biochim. Biophys. Acta, 1865, 1383-1394 .
[Kimura 2015] Kimura, S.; Higashino, Y.; Kitao, Y.; Masuda, T.; Urade, R. Expression and characterization of protein disulfide isomerase family proteins in bread wheat (2015), BMC Plant Biol., 15, 73 .
[Yuen 2016] Yuen, C.Y.; Shek, R.; Kang, B.H.; Matsumoto, K.; Cho, E.J.; Christopher, D.A. Arabidopsis protein disulfide isomerase-8 is a type I endoplasmic reticulum transmembrane protein with thiol-disulfide oxidase activity (2016), BMC Plant Biol., 16, 181 .
[Tominaga 2018] Tominaga, J.; Nakahara, Y.; Horikawa, D.; Tanaka, A.; Kondo, M.; Kamei, Y.; Takami, T.; Sakamoto, W.; Unno, K.; Sakamoto, A.; Shimada, H. Overexpression of the protein disulfide isomerase AtCYO1 in chloroplasts slows dark-induced senescence in Arabidopsis (2018), BMC Plant Biol., 18, 80 .
[Cao 2014] Cao, X.; Hong, Y.; Zhang, M.; Han, Y.; Wu, M.; Wang, X.; Guo, X.; Li, C.; Lu, K.; Li, H.; Fu, Z.; Lin, J. Cloning, expression and characterization of protein disulfide isomerase of Schistosoma japonicum (2014), Exp. Parasitol., 146, 43-51 .
[Inagaki 2015] Inagaki, K.; Satoh, T.; Yagi-Utsumi, M.; Le Gulluche, A.C.; Anzai, T.; Uekusa, Y.; Kamiya, Y.; Kato, K. Redox-coupled structural changes of the catalytic a' domain of protein disulfide isomerase (2015), FEBS Lett., 589, 2690-2694 .
[Onda 2014] Onda, Y.; Kobori, Y. Differential activity of rice protein disulfide isomerase family members for disulfide bond formation and reduction (2014), FEBS Open Bio, 4, 730-734 .
[Okumura 2015] Okumura, M.; Kadokura, H.; Inaba, K. Structures and functions of protein disulfide isomerase family members involved in proteostasis in the endoplasmic reticulum (2015), Free Radic. Biol. Med., 83, 314-322 .
[Perri 2015] Perri, E.R.; Thomas, C.J.; Parakh, S.; Spencer, D.M.; Atkin, J.D. The unfolded protein response and the role of protein disulfide isomerase in neurodegeneration (2015), Front. Cell Dev. Biol., 3, 80 .
[Ali Khan 2014] Ali Khan, H.; Mutus, B. Protein disulfide isomerase a multifunctional protein with multiple physiological roles (2014), Front. Chem., 2, 70 .
[Watanabe 2014] Watanabe, M.M.; Laurindo, F.R.; Fernandes, D.C. Methods of measuring protein disulfide isomerase activity a critical overview (2014), Front. Chem., 2, 73 .
[Marschall 2017] Marschall, R.; Tudzynski, P. The protein disulfide isomerase of Botrytis cinerea an ER protein involved in protein folding and redox homeostasis influences NADPH oxidase signaling processes (2017), Front. Microbiol., 8, 960 .
[Caba 2018] Caba, C.; Khan, H.; Auld, J.; Ushioda, R.; Araki, K.; Nagata, K.; Mutus, B. Conserved residues Lys57 and Lys401 of protein disulfide isomerase maintain an active site conformation for optimal activity Implications for post-translational regulation (2018), Front. Mol. Biosci., 5, 18 .
[Meng 2015] Meng, Y.; Zhang, Q.; Zhang, M.; Gu, B.; Huang, G.; Wang, Q.; Shan, W. The protein disulfide isomerase 1 of Phytophthora parasitica (PpPDI1) is associated with the haustoria-like structures and contributes to plant infection (2015), Front. Plant Sci., 6, 632 .
[Schulz 2016] Schulz, E.; Muenzel, T. Lumen size matters role of protein disulfide isomerase A1 in vascular remodeling (2016), Hypertension, 67, 488-489 .
[Lin 2015] Lin, L.; Gopal, S.; Sharda, A.; Passam, F.; Bowley, S.R.; Stopa, J.; Xue, G.; Yuan, C.; Furie, B.C.; Flaumenhaft, R.; Huang, M.; Furie, B. Quercetin-3-rutinoside inhibits protein disulfide isomerase by binding to its b'x domain (2015), J. Biol. Chem., 290, 23543-23552 .
[Cao 2017] Cao, P.; Wei, N.; Liu, G.; Wang, J.; Xu, Y.; Hu, S. Expression of wheat protein disulfide isomerase in Pichia pastoris and the properties of the recombinant enzyme (2017), Mod. Food Sci. Technol., 33, 77-84 .
[Wang 2015] Wang, S.; Park, S.; Kodali, V.K.; Han, J.; Yip, T.; Chen, Z.; Davidson, N.O.; Kaufman, R.J. Identification of protein disulfide isomerase 1 as a key isomerase for disulfide bond formation in apolipoprotein B100 (2015), Mol. Biol. Cell, 26, 594-604 .
[Yuen 2017] Yuen, C.Y.L.; Wang, P.; Kang, B.H.; Matsumoto, K.; Christopher, D.A. A non-classical member of the protein disulfide isomerase family, PDI7 of Arabidopsis thaliana, localizes to the cis-Golgi and endoplasmic reticulum membranes (2017), Plant Cell Physiol., 58, 1103-1117 .
[Selles 2017] Selles, B.; Zannini, F.; Couturier, J.; Jacquot, J.P.; Rouhier, N. Atypical protein disulfide isomerases (PDI) Comparison of the molecular and catalytic properties of poplar PDI-A and PDI-M with PDI-L1A (2017), PLoS ONE, 12, e0174753 .
[Yang 2014] Yang, S.; Wang, X.; Cui, L.; Ding, X.; Niu, L.; Yang, F.; Wang, C.; Wang, C.C.; Lou, J. Compact conformations of human protein disulfide isomerase (2014), PLoS ONE, 9, e103472 .
[Biran 2014] Biran, S.; Gat, Y.; Fass, D. The Eps1p protein disulfide isomerase conserves classic thioredoxin superfamily amino acid motifs but not their functional geometries (2014), PLoS ONE, 9, e113431 .
[Kaplan 2015] Kaplan, A.; Gaschler, M.M.; Dunn, D.E.; Colligan, R.; Brown, L.M.; Palmer, A.G.; Lo, D.C.; Stockwell, B.R. Small molecule-induced oxidation of protein disulfide isomerase is neuroprotective (2015), Proc. Natl. Acad. Sci. USA, 112, E2245-E2252 .
[Neves 2017] Neves, R.P.P.; Fernandes, P.A.; Ramos, M.J. Mechanistic insights on the reduction of glutathione disulfide by protein disulfide isomerase (2017), Proc. Natl. Acad. Sci. USA, 114, E4724-E4733 .
[Wang 2017] Wang, L.; Wang, X.; Ren, Z.; Tang, W.; Zou, Q.; Wang, J.; Chen, S.; Zhang, H.; Xu, A. Oxidative folding of conopeptides modified by Conus protein disulfide isomerase (2017), Protein J., 36, 407-416 .
[Roemer 2016] Roemer, R.A.; Wells, S.A.; Emilio Jimenez-Roldan, J.; Bhattacharyya, M.; Vishweshwara, S.; Freedman, R.B. The flexibility and dynamics of protein disulfide isomerase (2016), Proteins, 84, 1776-1785 .
[Yagi-Utsumi 2015] Yagi-Utsumi, M.; Satoh, T.; Kato, K. Structural basis of redox-dependent substrate binding of protein disulfide isomerase (2015), Sci. Rep., 5, 13909 .
[Leader 2015] Leader, A.; Mor-Cohen, R.; Ram, R.; Sheptovitsky, V.; Seligsohn, U.; Rosenberg, N.; Lahav, J. The role of protein disulfide isomerase in the post-ligation phase of beta3 integrin-dependent cell adhesion (2015), Thromb. Res., 136, 1259-1265 .
[Furlong 2019] Furlong, E.J.; Kurth, F.; Premkumar, L.; Whitten, A.E.; Martin, J.L. Engineered variants provide new insight into the structural properties important for activity of the highly dynamic, trimeric protein disulfide isomerase ScsC from Proteus mirabilis (2019), Acta Crystallogr. Sect. D, 75, 296-307.